Relations of Homo sapiens NICN1 in Comparative Toxicogenomics Database, through Pathway Commons
Gene-to-gene relations here were derived automatically, often by joining two papers through a shared chemical. They need not mean that one gene acts on the other.

NICN1 has its expression controlled by INS [PMID 28628672].
NICN1 is affected by 3-isobutyl-1-methyl-7H-xanthine [PMID 28628672]; N(alpha)-methyl-L-tryptophan [PMID 31054353]; acrylamide [PMID 32763439]; atrazine [PMID 22378314]; benzo[a]pyrene [PMID 26238291]; benzo[a]pyrene diol epoxide I [PMID 26238291]; bisphenol A [PMID 28628672]; cisplatin [PMID 27392435]; cobalt dichloride [PMID 19320972]; copper(II) sulfate [PMID 19549813]; cyclosporin A [PMID 20106945, 25562108]; dexamethasone [PMID 28628672]; doxorubicin [PMID 29803840]; indometacin [PMID 28628672]; methylmercury chloride [PMID 28001369]; urethane [PMID 28818685]; valproic acid [PMID 23179753, 25979313].